Hydroxylysine
Mus musculus, Comparative Toxicogenomics Database, MeSH D006901

Effects on cell and tissue processes:
- [2-chloroethyl ethyl sulfide affects metabolic process] which results in decreased abundance of Hydroxylysine, in Plasma (PMID 34534560)
- Chlorogenic Acid affects the reaction [[sodium arsenate affects metabolic process] which affects the abundance of Hydroxylysine], in Intestines (PMID 37797956)
- [sodium arsenate affects metabolic process] which affects the abundance of Hydroxylysine, in Intestines (PMID 37797956)
